MNXR178199: R140-RXN.c

Reaction: MONOMER-54 (MNXM570841) = PD03576 (MNXM588843) + sn-glycerol 3-phosphate (MNXM66)
Not balanced or not checked.
Compounds:
- MONOMER-54 (MNXM570841; seedM:cpd29345)
- PD03576 (MNXM588843; seedM:cpd29471)
- sn-glycerol 3-phosphate (MNXM66; chebi:57597), C3H7O6P, charge -2, SMILES O=P([O-])([O-])OC[C@H](O)CO

The same reaction in each source database:
- ModelSEED rxn28130 (R140-RXN.c): Glycerol-3-phosphate + PD03576 = MONOMER-54
